Relations of Homo sapiens BRD4 in PhosphoSitePlus, through Pathway Commons

BRD4 controls phosphorylation of POLR2A [PMID 10886368, 10958691, 10995388, 11425311, 12721286, 14517250 and 59 more].
BRD4 has its phosphorylation controlled by CHUK [PMID 17081983, 17446864, 17924679, 18212344, 18220336, 18669648 and 32 more]; JAK2 [PMID 34290255].